Mevalonate pathway in an organism that the file does not name
Subsystem of OptFlux repository model iWV1314, a genome-scale metabolic model of an organism that the file does not name. It holds 26 reactions and 23 genes.

reaction | equation | compartment | EC | gene rule | PMID
Acetyl-CoA-acetyltransferase | 2 acetyl-CoA_C23H38N7O17P3S <=> coenzyme A_C21H36N7O16P3S + acetoacetyl-CoA_C25H40N7O18P3S | peroxisome | 2.3.1.9 | AO090103000012 | -
Acetyl-CoA-acetyltransferase | 2 acetyl-CoA_C23H38N7O17P3S <=> coenzyme A_C21H36N7O16P3S + acetoacetyl-CoA_C25H40N7O18P3S | mitochondria | 2.3.1.9 | AO090103000406 | -
Acylglycerol lipase | H2O_H2O + 1-monoglycerides_C4H7O4R => free fatty acids + glycerol_C3H8O3 | cytosol | 3.1.1.23 | - | -
Acylglycerol lipase | H2O_H2O + 1-monoglycerides_C4H7O4R => 0.272 palmitate_C16H32O2 + 0.0051 hexadecenoate_C16H29O2 + 0.0304 stearate_C18H36O2 + 0.1534 oleic acid_C18H34O2 + glycerol_C3H8O3 + 0.5573 linoleate_C18H32O2 + 0.0404 octadecatrienoic acid_C18H30O2 | cytosol | 3.1.1.23 | - | -
Mevalonate kinase | (R)-mevalonate_C6H12O4 + ATP_C10H16N5O13P3 => ADP_C10H15N5O10P2 + (R)-5-phosphomevalonate_C6H13O7P | cytosol | 2.7.1.36 | AO090023000793 | -
Phosphomevalonate kinase | ATP_C10H16N5O13P3 + (R)-5-phosphomevalonate_C6H13O7P => ADP_C10H15N5O10P2 + (R)-5-diphosphomevalonate_C6H14O10P2 | cytosol | 2.7.4.2 | AO090010000471 | -
Diphosphomevalonate decarboxylase | ATP_C10H16N5O13P3 + (R)-5-diphosphomevalonate_C6H14O10P2 => phosphate_H3O4P + ADP_C10H15N5O10P2 + isopentenyl diphosphate_C5H12O7P2 + CO2_CO2 | cytosol | 4.1.1.33 | AO090023000862 | -
Geranylgeranylpyrophosphate synthetase | 2-trans,6-trans-farnesyl diphosphate_C15H28O7P2 + isopentenyl diphosphate_C5H12O7P2 => geranylgeranyl diphosphate_C20H36O7P2 + diphosphate_H4O7P2 | cytosol | 2.5.1.29 | AO090001000268 | -
Geranylgeranylpyrophosphate synthetase | 2-trans,6-trans-farnesyl diphosphate_C15H28O7P2 + isopentenyl diphosphate_C5H12O7P2 => geranylgeranyl diphosphate_C20H36O7P2 + diphosphate_H4O7P2 | cytosol | 2.5.1.29 | AO090012000573 | -
Geranylgeranylpyrophosphate synthetase | 2-trans,6-trans-farnesyl diphosphate_C15H28O7P2 + isopentenyl diphosphate_C5H12O7P2 => geranylgeranyl diphosphate_C20H36O7P2 + diphosphate_H4O7P2 | cytosol | 2.5.1.29 | AO090023000070 | -
Isopentenyl-diphosphate delta-isomerase | isopentenyl diphosphate_C5H12O7P2 <=> dimethylallyl diphosphate_C5H12O7P2 | cytosol | 5.3.3.2 | AO090023000500 | -
Isopentenyl-diphosphate delta-isomerase | isopentenyl diphosphate_C5H12O7P2 <=> dimethylallyl diphosphate_C5H12O7P2 | cytosol | 5.3.3.2 | AO090023000391 | -
Farnesyl-pyrophosphate synthetase | dimethylallyl diphosphate_C5H12O7P2 + isopentenyl diphosphate_C5H12O7P2 => geranyl diphosphate_C10H20O7P2 + diphosphate_H4O7P2 | cytosol | 2.5.1.1 | AO090102000358 | -
Farnesyl-pyrophosphate synthetase | geranyl diphosphate_C10H20O7P2 + isopentenyl diphosphate_C5H12O7P2 => 2-trans,6-trans-farnesyl diphosphate_C15H28O7P2 + diphosphate_H4O7P2 | cytosol | 2.5.1.10 | AO090102000358 | -
Geranylgeranylpyrophosphate synthetase | 2-trans,6-trans-farnesyl diphosphate_C15H28O7P2 + isopentenyl diphosphate_C5H12O7P2 => geranylgeranyl diphosphate_C20H36O7P2 + diphosphate_H4O7P2 | cytosol | 2.5.1.29 | AO090120000064 | -
Geranylgeranylpyrophosphate synthetase | 2-trans,6-trans-farnesyl diphosphate_C15H28O7P2 + isopentenyl diphosphate_C5H12O7P2 => geranylgeranyl diphosphate_C20H36O7P2 + diphosphate_H4O7P2 | cytosol | 2.5.1.29 | AO090701000221 | -
Geranylgeranylpyrophosphate synthetase | 2-trans,6-trans-farnesyl diphosphate_C15H28O7P2 + isopentenyl diphosphate_C5H12O7P2 => geranylgeranyl diphosphate_C20H36O7P2 + diphosphate_H4O7P2 | cytosol | 2.5.1.29 | AO090038000495 | -
Geranylgeranylpyrophosphate synthetase | 2-trans,6-trans-farnesyl diphosphate_C15H28O7P2 + isopentenyl diphosphate_C5H12O7P2 => geranylgeranyl diphosphate_C20H36O7P2 + diphosphate_H4O7P2 | cytosol | 2.5.1.29 | AO090113000170 | -
Di-trans,poly-cis-decaprenylcistransferase | 2-trans,6-trans-farnesyl diphosphate_C15H28O7P2 + isopentenyl diphosphate_C5H12O7P2 => 2-cis,6-trans,10-trans-geranylgeranyl diphosphate_C20H36O7P2 + diphosphate_H4O7P2 | cytosol | 2.5.1.31 | ZY088142 | -
Geranylgeranylpyrophosphate synthetase | 2-trans,6-trans-farnesyl diphosphate_C15H28O7P2 + isopentenyl diphosphate_C5H12O7P2 => geranylgeranyl diphosphate_C20H36O7P2 + diphosphate_H4O7P2 | cytosol | 2.5.1.29 | AO090009000093 | -
Geranylgeranylpyrophosphate synthetase | 2-trans,6-trans-farnesyl diphosphate_C15H28O7P2 + isopentenyl diphosphate_C5H12O7P2 => geranylgeranyl diphosphate_C20H36O7P2 + diphosphate_H4O7P2 | cytosol | 2.5.1.29 | AO090012000686 | -
Acetyl-CoA-acetyltransferase | 2 acetyl-CoA_C23H38N7O17P3S <=> acetoacetyl-CoA_C25H40N7O18P3S + coenzyme A_C21H36N7O16P3S | cytosol | 2.3.1.9 | AO090023000421 | -
Hydroxymethylglutaryl-CoA synthase | (S)-3-hydroxy-3-methylglutaryl-CoA_C27H44N7O20P3S + coenzyme A_C21H36N7O16P3S <=> acetoacetyl-CoA_C25H40N7O18P3S + acetyl-CoA_C23H38N7O17P3S | cytosol | 2.3.3.10 | AO090010000487 | -
Hydroxymethylglutaryl-CoA synthase | (S)-3-hydroxy-3-methylglutaryl-CoA_C27H44N7O20P3S + coenzyme A_C21H36N7O16P3S <=> acetoacetyl-CoA_C25H40N7O18P3S + acetyl-CoA_C23H38N7O17P3S | cytosol | 2.3.3.10 | AO090003000611 | -
HMG-CoA reductase | (R)-mevalonate_C6H12O4 + 2 NADP(+)_C21H28N7O17P3 + coenzyme A_C21H36N7O16P3S <=> (S)-3-hydroxy-3-methylglutaryl-CoA_C27H44N7O20P3S + 2 NADPH_C21H30N7O17P3 | cytosol | 1.1.1.34 | AO090120000217 | -
HMG-CoA reductase | (R)-mevalonate_C6H12O4 + 2 NADP(+)_C21H28N7O17P3 + coenzyme A_C21H36N7O16P3S <=> (S)-3-hydroxy-3-methylglutaryl-CoA_C27H44N7O20P3S + 2 NADPH_C21H30N7O17P3 | cytosol | 1.1.1.34 | AO090103000311 | -